UMP biosynthesis via de novo pathway in Penicillium camemberti

Class: Pyrimidine metabolism

Sub-pathway: UMP from orotate
Step 2 of 2: Orotidine 5'-phosphate decarboxylase, gene pyrG, UniProt Q7Z8L4, EC 4.1.1.23
  orotidine 5'-phosphate + H(+) = UMP + CO2 [RHEA:11596]
